fet (ZFIN:ZDB-GENE-070117-2059)
Organism: Danio rerio
Type: Gene Ontology causal activity model

Annotated activities:
- ZDB-GENE-070117-2059 acts causally upstream of or within developmental pigmentation [PMID 9007256]